Fetal testis
Organism: Homo sapiens
Source: UniProt tissue, tissue

Members (9):
- C17orf75, CCDC65, DKKL1, MAMLD1, SPATA8, SUFU, TNXB, TPD52L3, UBA6